Reaction: (R)-dihydrolipoamide + 3-methylbutanoyl-CoA = CoA + S(8)-(3-methylbutanoyl)dihydrolipoamide
Mass and charge balanced.

The same reaction in each source database:
- BiGG: Dihydrolipoamide C8H17NOS2 + Isovaleryl-CoA = Coenzyme A + S-(3-Methylbutanoyl)-dihydrolipoamide
- SABIO-RK: Dihydrolipoamide + 3-Methylbutanoyl-CoA = Coenzyme A + S-(3-Methylbutanoyl)-dihydrolipoamide
- ModelSEED: Dihydrolipoamide + Isovaleryl-CoA = CoA + S-(3-Methylbutanoyl)-dihydrolipoamide
- ModelSEED: CoA + S-(3-Methylbutanoyl)-dihydrolipoamide = Dihydrolipoamide + Isovaleryl-CoA
- VMH: Coenzyme A + S-(3-Methylbutanoyl)-dihydrolipoamide => Isovaleryl-CoA + dihydrolipoamide

Names: 3-methylbutanoyl-CoA:enzyme N6-(dihydrolipoyl)lysine S-(3-methylbutanoyl)transferase Valine, leucine and isoleucine degradation; branched chain alpha-keto acid dehydrogenase E2 subunit (din3); 3-methylbutanoyl-CoA:enzyme N6-(dihydrolipoyl)lysine; R_R04097_c; S-(3-methylbutanoyl)transferase; dihydrolipoyllysine-residue (2-methylpropanoyl)transferase, Isovaleryl-CoA forming; R_DHRT_LPAREN_ivcoa_RPAREN_; dihydrolipoyllysine-residue (2-methylpropanoyl)transferase
EC numbers: 2.3.1.168 (dihydrolipoyllysine-residue (2-methylpropanoyl)transferase)
Source identifiers: BiGG r0656, SABIO-RK 3824, ModelSEED rxn02867, ModelSEED rxn35539, VMH r0656
MetaNetX MNXR190204
